Organism: Arabidopsis thaliana
Source: UbiBrowser, known E3 ligase substrates

Substrates (1):
- MAPKKK18 (mitogen-activated protein kinase kinase kinase 18): PMID 32970364

E3 family: RING
E3 ubiquitin ligase: RGLG2 (RING domain ligase2)
